SynGO synapse annotation of Arf6
Organism: Rattus norvegicus
Type: Gene Ontology causal activity model
Rationale: EFA6A promotes spine formation through ARF6 activation in cultured hippocampal neurons. Knockdown of EFA6A and ARF 21/2/2018 Pim Fig.2: "ARF6 promotes spine formation" - "ARF6 T157A increased the linear density of dendritic spines (defined as dendritic protrusions of 0.4-3 μm in length with or without a head), with a concomitant decrease in the density of filopodia (defined as dendritic protrusions of 3-10 μm in length) and hence no change in the density of total dendritic protrusions (spine plus filopodia) (Fig. 2A-D). ARF6 T157A also decreased the length of dendritic protrusions (Fig. 2E,H) and increased the localization of PSD-95 in dendritic spines (Fig. 2G)." Fig.5: "Knockdown of EFA6A and ARF6 by siRNA results in a decrease in spine formation" - Knockdown of ARF6 in cultured neurons (DIV 13-16) led to a decrease in spine density, with a concomitant increase in filopodia density (Fig. 5A-D), probably because of a reduced filopodia-to-spine conversion...Knockdown of EFA6A also resulted in similar changes, although to a lesser extent in some parameters, compared with ARF6 knockdown (Fig. 5A-J)." Fig.6: "ARF6 is required for the conversion of filopodia to spines and stabilization of early spines" - " ARF6 knockdown markedly decreased the percentage of filopodia converted to spines (Fig. 6D), indicating that ARF6 is required for filopodia-to-spine conversion. When spines were monitored, ARF6 knockdown increased the percentage of spines disappeared but did not affect that converted to filopodia (Fig. 6E), indicating that ARF6 is required for the stabilization of early spines, in addition to filopodia-to-spine conversion." Note: since ARF6 acts via actin cytoskeleton (Rac1 mediated) I think the regulation is from going from a filopodium to a spine. I do not consider the filopodium a synapse. Hence, I categorized the role of ARF6in synapse assembly rather synapse maturation.. Experimental description: Materials and Methods Hippocampal neuron culture, transfection, and immunocytochemistry. Cultured hippocampal neurons were prepared from embryonic day 18 rat brain. Expression and small interfering RNA constructs. Full-length EFA6A (rat and human), ARF1, ARF3, and ARF5 (human), and ARF6 (rat) were amplified by PCR from human and rat brain cDNAs.

Annotated activities:
1. activity of Arf6 [RNAi, cell-based assay, confocal microscopy, over expression analysis: PMID 16672654]
   part of: regulation of presynapse assembly (occurs in glutamatergic synapse (part of hippocampal formation)) [PMID 16672654]

Gene products: Arf6